Ca_2+
Signalling relations curated in SPIKE. Organism: Homo sapiens.

- Member of: Ca/CaM (complex)
- Upstream: IP3 activates (+) Ca_2+ [Lamers 1993, PMID 8400019]
- Upstream: ATP2A activates (+) Ca_2+ by mrna stability [Pinton 2008, PMID 18955969]
- Upstream: ATP2A1 activates (+) Ca_2+ [Pinton 2008, PMID 18955969]
- Upstream: PI(4,5)P2 activates (+) Ca_2+ [Nishizuka 1992, PMID 1411571]
- Downstream: Ca_2+ activates (+) CaM by physical interaction, acting on CALM3 [Hoeflich 2002, PMID 11955428]
- Downstream: Ca_2+ activates (+) PRKC [Mahmmoud 2007, PMID 17160011]
- Downstream: Ca_2+ activates (+) PPP3 (Calcineurin), acting on PPP3CA [Guo 2011, PMID 21443864]
- Downstream: Ca_2+ activates (+) Calpains by physical interaction, acting on CAPN13 [Pinton 2008, PMID 18955969]
- Downstream: Ca_2+ activates (+) RYR2 [Pacher 2001, PMID 11483514]
- Downstream: Ca_2+ activates (+) MOMPP [Gorman 2008, PMID 18624755]
- Downstream: Ca_2+ activates (+) PRKCB [Nishizuka 1992, PMID 1411571]
- Downstream: Ca_2+ activates (+) PRKCA [Nishizuka 1992, PMID 1411571]